MicroRNA-9 as a paradoxical but critical regulator of cancer metastasis: Implications in personalized medicine
MicroRNA-9 as a paradoxical but critical regulator of cancer metastasis: Implications in personalized medicine. Yichen Liu, et al. Genes Dis. 2021 Nov;8(6):759-768. PMC8427239, F3

The mechanisms underlying the roles of miR-9 in melanoma metastasis. MiR-9 is regulated by YY1 and inhibits metastasis via targeting NRP1, NF-κB1 and RYBP signaling pathway.

Automatic matches of the figure's words to Homo sapiens gene names (unchecked): NRP1, VEGFA, YY1, CDH1, RYBP
Automatic matches of the figure's words to Mus musculus gene names (unchecked): Nrp1, Vegfa, Yy1, Cdh1, Rybp
